Gene cluster studied by experiment.
Organism: Bacteroides thetaiotaomicron VPI-5482
Genome: NC_004663.1, 4732770-4741675
Loci: BT_3654-BT_3658 (BT3654-BT3658)
Evidence: UHPLC-MS, RNA-seq, RT-qPCR
PMID: 34420703

Genes in order:

BT_RS18435, 1-2337 (+): CAZyme, GH35
BT_RS18440, 2408-3379 (+): CAZyme, GH43_19
BT_RS18445, 3421-5856 (+): CAZyme, GH43_9 + CBM91 + GH43_19
BT_RS18450, 5927-8404 (+): CAZyme, GH51_2

This is pectin degradation locus of Bacteroides thetaiotaomicron VPI-5482 (PUL0666).